Pathway figure: Interaction among gut microbes, the intestinal barrier and short chain fatty acids
Paper: The interaction among gut microbes, the intestinal barrier and short chain fatty acids. Jiayu Ma, et al. Anim Nutr. 2022 Jun;9:159-174. PMC9079705, F6
Automatic matches of the figure's words to Homo sapiens gene names (unchecked): IL18, FFAR3, FFAR2, TNF, IL6, CXCL8, IL10, HCAR2, CXCL10, CXCL11, CXCL12, CXCL13, CXCL14, CXCL9, PF4, CXCL1, CXCL2, CXCL3, CXCL5, CXCL6, PPBP, TLR4, NFKB1, HDAC9, HDAC1, HDAC2, HDAC3, HDAC8, HDAC4, HDAC5, HDAC7, HDAC6, HDAC10, SIRT1, SIRT2, SIRT3, SIRT4, SIRT5, SIRT6, SIRT7, HDAC11, IL12A, IL12B

Caption: Main effects of short-chain fatty acids (SCFA) on the immune barrier. SCFA protect the intestinal immune barrier by lowering the levels of tumor necrosis factor α (TNF-α), interferon-γ (IFN-γ) and interleukin (IL)-6, activating the expression of G-protein coupled receptors (GPCR) to participate in the intestinal-mediated inflammatory and immune response, inhibiting the lipopolysaccharide-induced activation of nuclear factor kappa B (NF-κB), promoting potassium ion (K+) efflux and hyperpolarization in intestinal epithelium cells (IEC) as well as IL-18 formation, suppressing histone deacetylase (HDAC) and downregulating the expression of pro-inflammatory cytokines. Moreover, SCFA could improve the intestinal integrity by inhibiting the Toll-like receptor 4 (TLR4) signalling pathway. Source: ; ; ; ; ; ; ; ; ; .
